One subsystem of Plata2010_P_falciparum_iTH366 (BioModels MODEL1007060000), a genome-scale metabolic model of Plasmodium falciparum: 10 reactions.

reaction | equation | compartment | EC | gene rule | PMID
lipid1 | Lipid ⇌ Decanoate n C100 + Dodecanoate n C120 + tetradecanoate n C140 + tetradecenoate n C141 + Hexadecanoate n C160 + Hexadecenoate n C161 + octadecanoate n C180 + octadecenoate n C181 + Hexanoate n C60 + octanoate n C80 | cytosol | - | - | -
lipid10 | phosphatidylethanolamine_C3740H7244N100O800P100 ⇌ phosphatidylethanolamine didodecanoyl n C120 + phosphatidylethanolamine ditetradecanoyl n C140 + phosphatidylethanolamine ditetradec 7 enoyl n C141 + phosphatidylethanolamine dihexadecanoyl n C160 + phosphatidylethanolamine dihexadec 9enoyl n C161 + phosphatidylethanolamine dioctadecanoyl n C180 + phosphatidylethanolamine dioctadec 11 enoyl n C181 | extraorganism | - | - | -
lipid2 | LipidCoa ⇌ Decanoyl CoA n C100CoA + Dodecanoyl CoA n C120CoA + Tetradecanoyl CoA n C140CoA + Tetradecenoyl CoA n C141CoA + Palmitoyl CoA n C160CoA + Hexadecenoyl CoA n C161CoA + Stearoyl CoA n C180CoA + Octadecenoyl CoA n C181CoA + Hexanoyl CoA n C60CoA + Octanoyl CoA n C80CoA | cytosol | - | - | -
lipid3 | diacylglycerol ⇌ 1 2 Diacyl sn glycerol didodecanoyl n C120 + 1 2 Diacyl sn glycerol ditetradecanoyl n C140 + 1 2 Diacyl sn glycerol ditetradec 7 enoyl n C141 + 1 2 Diacyl sn glycerol dihexadecanoyl n C160 + 1 2 Diacyl sn glycerol dihexadec 9 enoyl n C161 + 1 2 Diacyl sn glycerol dioctadecanoyl n C180 + 1 2 Diacyl sn glycerol dioctadec 11 enoyl n C181 | cytosol | - | - | -
lipid4 | CDPdiacylglycerol_C4440H7744N300O1500P200 ⇌ CDP 1 2 didodecanoylglycerol + CDP 1 2 ditetradecanoylglycerol + CDP 1 2 ditetradec 7 enoylglycerol + CDP 1 2 dihexadecanoylglycerol + CDP 1 2 dihexadec 9 enoylglycerol + CDP 1 2 dioctadecanoylglycerol + CDP 1 2 dioctadec 11 enoylglycerol | cytosol | - | - | -
lipid5 | phosphatidylethanolamine_C3740H7244N100O800P100 ⇌ phosphatidylethanolamine didodecanoyl n C120 + phosphatidylethanolamine ditetradecanoyl n C140 + phosphatidylethanolamine ditetradec 7 enoyl n C141 + phosphatidylethanolamine dihexadecanoyl n C160 + phosphatidylethanolamine dihexadec 9enoyl n C161 + phosphatidylethanolamine dioctadecanoyl n C180 + phosphatidylethanolamine dioctadec 11 enoyl n C181 | cytosol | - | - | -
lipid6 | Lipid ⇌ Decanoate n C100 + Dodecanoate n C120 + tetradecanoate n C140 + tetradecenoate n C141 + Hexadecanoate n C160 + Hexadecenoate n C161 + octadecanoate n C180 + octadecenoate n C181 + Hexanoate n C60 + octanoate n C80 | extraorganism | - | - | -
lipid7 | LipidCoa ⇌ Decanoyl CoA n C100CoA + Dodecanoyl CoA n C120CoA + Tetradecanoyl CoA n C140CoA + Tetradecenoyl CoA n C141CoA + Palmitoyl CoA n C160CoA + Hexadecenoyl CoA n C161CoA + Stearoyl CoA n C180CoA + Octadecenoyl CoA n C181CoA + Hexanoyl CoA n C60CoA + Octanoyl CoA n C80CoA | extraorganism | - | - | -
lipid8 | diacylglycerol ⇌ 1 2 Diacyl sn glycerol didodecanoyl n C120 + 1 2 Diacyl sn glycerol ditetradecanoyl n C140 + 1 2 Diacyl sn glycerol ditetradec 7 enoyl n C141 + 1 2 Diacyl sn glycerol dihexadecanoyl n C160 + 1 2 Diacyl sn glycerol dihexadec 9 enoyl n C161 + 1 2 Diacyl sn glycerol dioctadecanoyl n C180 + 1 2 Diacyl sn glycerol dioctadec 11 enoyl n C181 | extraorganism | - | - | -
lipid9 | CDPdiacylglycerol_C4440H7744N300O1500P200 ⇌ CDP 1 2 didodecanoylglycerol + CDP 1 2 ditetradecanoylglycerol + CDP 1 2 ditetradec 7 enoylglycerol + CDP 1 2 dihexadecanoylglycerol + CDP 1 2 dihexadec 9 enoylglycerol + CDP 1 2 dioctadecanoylglycerol + CDP 1 2 dioctadec 11 enoylglycerol | extraorganism | - | - | -

Subsystem: Lipids